Ethanol degradation in Polyandrocarpa misakiensis (Tunicate)

Class: Alcohol metabolism

Sub-pathway: acetate from ethanol
Step 2 of 2: Aldehyde dehydrogenase 9, gene ALDH9, UniProt Q94688, EC 1.2.1.3
  an aldehyde + NAD(+) + H2O = a carboxylate + NADH + 2 H(+) [RHEA:16185]
